Reaction: D-alanine + ATP + Alanyl-poly(glycerolphosphate) = H(+) + ADP + D-Alanyl-alanyl-poly(glycerolphosphate) + phosphate
Mass and charge balanced.

The same reaction in each source database:
- SABIO-RK: ATP + D-Alanine + Alanyl-poly(glycerolphosphate) = ADP + Phosphate + D-Alanyl-alanyl-poly(glycerolphosphate)
- ModelSEED: ATP + D-Alanine + (D-Ala1->2Gro-1-P)n = ADP + Phosphate + H+ + D-Alanyl-alanyl-poly(glycerolphosphate)

Names: D-Alanine:alanyl-poly(glycerolphosphate) ligase (ADP-forming); D-alanine-alanyl-poly(glycerolphosphate) ligase; D-alanine-membrane acceptor-ligase; D-alanine:alanyl-poly(glycerolphosphate) ligase (ADP-forming); D-alanine:membrane-acceptor ligase; D-alanyl-alanyl-poly(glycerolphosphate) synthetase; D-alanyl-poly(phosphoglycerol) synthetase; D-alanylalanylpoly(phosphoglycerol) synthetase; R04369; D-alanine--alanyl-poly(glycerolphosphate) ligase
EC numbers: 6.3.2.16 (D-alanine--alanyl-poly(glycerolphosphate) ligase)
Source identifiers: SABIO-RK 4065, ModelSEED rxn06669
MetaNetX MNXR148692
